ModelSEED model template for fungi. Each reaction is followed by the functional roles that bring it into a model.

2 H2O2 => 2 H2O + O2 (rxn00006; conditional)
  requires: Catalase (EC 1.11.1.6) OR catalase (EC 1.11.1.6)
Tartrate => H2O + Oxaloacetate (rxn00245; conditional)
  requires: L(+)-tartrate dehydratase beta subunit (EC 4.2.1.32) OR L(+)-tartrate dehydratase alpha subunit (EC 4.2.1.32)
NAD + L-Malate <=> NADH + Oxaloacetate + H+ (rxn00248; conditional)
  requires: Malate dehydrogenase (EC 1.1.1.37), mitochondrial precursor OR Putative malate dehydrogenase (EC 1.1.1.37), similar to archaeal MJ1425 OR Malate dehydrogenase (EC 1.1.1.37), chloroplast precursor OR Malate dehydrogenase (EC 1.1.1.37) OR malate dehydrogenase (EC 1.1.1.37)
H2O + Acetyl-CoA + Oxaloacetate => CoA + H+ + Citrate (rxn00256; conditional)
  requires: Citrate synthase, mitochondrial precursor (EC 2.3.3.1) OR Citrate synthase (si) (EC 2.3.3.1)
2 Acetyl-CoA => CoA + Acetoacetyl-CoA (rxn00178; conditional)
  requires: 3-ketoacyl-CoA thiolase [isoleucine degradation] (EC 2.3.1.16) OR 3-ketoacyl-CoA thiolase (EC 2.3.1.16) OR Acetyl-CoA acetyltransferase (EC 2.3.1.9)
NADP + (R)-3-Hydroxybutanoyl-CoA <=> NADPH + H+ + Acetoacetyl-CoA (rxn01453; conditional)
  requires: Acetoacetyl-CoA reductase (EC 1.1.1.36) OR acetoacetyl-CoA reductase (EC 1.1.1.36)
4-Hydroxy-2-oxoglutarate <=> Pyruvate + Glyoxalate (rxn00328; conditional)
  requires: (2-dehydro-3-deoxyphosphogluconate aldolase (EC 4.1.2.14) AND 4-Hydroxy-2-oxoglutarate aldolase (EC 4.1.3.16)) OR 4-hydroxy-2-oxoglutarate aldolase (EC 4.1.3.16)
2 Glyoxalate + H+ => CO2 + Tartronate semialdehyde (rxn00010; conditional)
  requires: Glyoxylate carboligase (EC 4.1.1.47)
Hydroxypyruvate <=> Tartronate semialdehyde (rxn01015; conditional)
  requires: Hydroxypyruvate isomerase (EC 5.3.1.22)
NAD + Glycerate <=> NADH + H+ + Tartronate semialdehyde (rxn01280; conditional)
  requires: 2-hydroxy-3-oxopropionate reductase (EC 1.1.1.60)
NADP + Glycerate <=> NADPH + H+ + Tartronate semialdehyde (rxn01281; conditional)
  requires: 2-hydroxy-3-oxopropionate reductase (EC 1.1.1.60)
H2O + Acetyl-CoA + Glyoxalate => CoA + H+ + L-Malate (rxn00330; conditional)
  requires: Malate synthase G (EC 2.3.3.9) OR Malate synthase (EC 2.3.3.9)
NADPH + Glyoxalate + H+ => NADP + Glycolate (rxn00324; conditional)
  requires: (Glyoxylate reductase (EC 1.1.1.26) AND Hydroxypyruvate reductase (EC 1.1.1.81)) OR glyoxylate reductase (NADP+) (EC 1.1.1.79)
O2 + Glycolate => H2O2 + Glyoxalate (rxn00333; conditional)
  requires: Glycolate oxidase (EC 1.1.3.15) OR (Glycolate dehydrogenase (EC 1.1.99.14), subunit GlcD AND Predicted glycolate dehydrogenase, 2-subunit type (EC 1.1.99.14), iron-sulfur subunit GlcF) OR (S)-2-hydroxy-acid oxidase (EC 1.1.3.15)
H2O + O2 + Glyoxalate <=> H2O2 + H+ + Oxalate (rxn00325; conditional)
O2 + 2 H+ + Oxalate <=> 2 CO2 + H2O2 (rxn00204; conditional)
CO2 + 2-Hydroxy-3-oxoadipate <=> 2-Oxoglutarate + Glyoxalate + H+ (rxn00332; conditional)
NADP + CoA + Glyoxalate <=> NADPH + H+ + Oxalyl-CoA (rxn00326; conditional)
H+ + Oxalyl-CoA <=> CO2 + Formyl-CoA (rxn01395; conditional)
H2O + Formyl-CoA <=> CoA + Formate + H+ (rxn00372; conditional)
3-Oxalomalate <=> Oxaloacetate + Glyoxalate (rxn00334; conditional)
NADH + Glyoxalate + H+ => NAD + Glycolate (rxn00512; conditional)
  requires: (Glyoxylate reductase (EC 1.1.1.26) AND Hydroxypyruvate reductase (EC 1.1.1.81)) OR glyoxylate reductase (EC 1.1.1.26) OR glycerate dehydrogenase (EC 1.1.1.29)
Isocitrate => Succinate + Glyoxalate (rxn00336; conditional)
  requires: Isocitrate lyase (EC 4.1.3.1)
Glyoxalate + Propionyl-CoA <=> L-erythro-3-Methylmalyl-CoA (rxn00682; conditional)
  requires: malyl-CoA lyase (EC 4.1.3.24)
L-erythro-3-Methylmalyl-CoA <=> H2O + Mesaconyl-CoA (rxn03440; conditional)
ATP + Formate <=> ADP + Formyl phosphate (rxn00370; conditional)
NAD + Formate => NADH + CO2 (rxn00371; conditional)
  requires: Formate dehydrogenase N gamma subunit (EC 1.2.1.2) OR Putative formate dehydrogenase oxidoreductase protein OR Formate dehydrogenase O alpha subunit (EC 1.2.1.2) OR Anaerobic dehydrogenases, typically selenocysteine-containing OR Formate dehydrogenase O beta subunit (EC 1.2.1.2) OR Formate dehydrogenase related protein OR Formate dehydrogenase O gamma subunit (EC 1.2.1.2) OR Formate dehydrogenase N alpha subunit (EC 1.2.1.2) OR NAD-dependent formate dehydrogenase (EC 1.2.1.2) OR Formate dehydrogenase N beta subunit (EC 1.2.1.2) OR Formate dehydrogenase chain D (EC 1.2.1.2)
H2O + Formamide <=> NH3 + Formate (rxn00374; conditional)
H2O + N-Formyl-L-glutamate <=> L-Glutamate + Formate (rxn00375; conditional)
  requires: N-formylglutamate deformylase (EC 3.5.1.68) OR N-formylglutamate deformylase (EC 3.5.1.68) [alternative form]
ATP + NH3 + L-Glutamate => ADP + Phosphate + L-Glutamine + H+ (rxn00187; conditional)
  requires: Putative glutamine synthetase, Rickettsiales type (EC 6.3.1.2) OR Glutamine synthetase (EC 6.3.1.2) OR Glutamine synthetase, clostridia type (EC 6.3.1.2) OR Glutamine synthetase type III, GlnN (EC 6.3.1.2) OR Glutamine synthetase type I (EC 6.3.1.2) OR Glutamine synthetase type II, eukaryotic (EC 6.3.1.2)
H2O + N-Formyl-L-aspartate <=> L-Aspartate + Formate (rxn00376; conditional)
H2O + N-Formyl-L-methionine <=> Formate + L-Methionine (rxn00455; conditional)
Succinyl-CoA => L-methylmalonyl-CoA (rxn00602; conditional)
  requires: Methylmalonyl-CoA mutase (EC 5.4.99.2)
Succinyl-CoA + Oxalate <=> Succinate + Oxalyl-CoA (rxn01136; conditional)
ATP + CoA + Oxalate <=> PPi + AMP + Oxalyl-CoA (rxn01135; conditional)
H2O + 10-Formyltetrahydrofolate => Formate + H+ + Tetrahydrofolate (rxn00691; conditional)
  requires: Formyltetrahydrofolate deformylase (EC 3.5.1.10)
NAD + Glycine + Tetrahydrofolate <=> NADH + CO2 + NH3 + 5-10-Methylenetetrahydrofolate (rxn00908; conditional)
CoA + H+ + 3-Ethylmalate <=> H2O + Glyoxalate + Butyryl-CoA (rxn00876; conditional)
CoA + H+ + 3-Propylmalate <=> H2O + Glyoxalate + Pentanoyl-CoA (rxn02178; conditional)
Malyl-CoA <=> Acetyl-CoA + Glyoxalate (rxn00331; conditional)
  requires: Malyl-CoA lyase (EC 4.1.3.24) OR malyl-CoA lyase (EC 4.1.3.24)
ATP + CoA + L-Malate <=> ADP + Phosphate + Malyl-CoA (rxn00934; conditional)
Citrate <=> H2O + cis-Aconitate (rxn00974; conditional)
  requires: Aconitate hydratase large subunit (EC 4.2.1.3) OR Aconitate hydratase 2 (EC 4.2.1.3) OR (2-methylisocitrate dehydratase (EC 4.2.1.99) AND Aconitate hydratase (EC 4.2.1.3)) OR Aconitate hydratase small subunit (EC 4.2.1.3)
Isocitrate <=> H2O + cis-Aconitate (rxn01388; conditional)
  requires: Aconitate hydratase large subunit (EC 4.2.1.3) OR Aconitate hydratase 2 (EC 4.2.1.3) OR (2-methylisocitrate dehydratase (EC 4.2.1.99) AND Aconitate hydratase (EC 4.2.1.3)) OR Aconitate hydratase small subunit (EC 4.2.1.3)
NAD + 1,2-Ethanediol <=> NADH + H+ + Glycolaldehyde (rxn01305; conditional)
  requires: lactaldehyde reductase (EC 1.1.1.77)
H2O + NAD + Glycolaldehyde => NADH + 2 H+ + Glycolate (rxn00979; conditional)
  requires: Glycolaldehyde dehydrogenase (EC 1.2.1.21)
ATP + Propionyl-CoA + H2CO3 => ADP + Phosphate + H+ + D-methylmalonyl-CoA (rxn01355; conditional)
  requires: Propionyl-CoA carboxylase biotin-containing subunit (EC 6.4.1.3) OR Propionyl-CoA carboxylase carboxyl transferase subunit (EC 6.4.1.3)
L-methylmalonyl-CoA <=> D-methylmalonyl-CoA (rxn01996; conditional)
  requires: Methylmalonyl-CoA epimerase (EC 5.1.99.1)
H2O + N-Formylkynurenine <=> Formate + H+ + L-Kynurenine (rxn01437; conditional)
  requires: Kynurenine formamidase, bacterial (EC 3.5.1.9) OR Kynurenine formamidase (EC 3.5.1.9)
H2O + DMF <=> Formate + (CH3)2NH (rxn01817; conditional)
Tartrate <=> meso-Tartrate (rxn01848; conditional)
NAD + meso-Tartrate <=> NADH + H+ + Dihydroxyfumarate (rxn01846; conditional)
CO2 + Hydroxypyruvate <=> H+ + Dihydroxyfumarate (rxn01012; gapfilling)
H+ + Hydroxypyruvate <=> CO2 + Glycolaldehyde (rxn01014; conditional)
H2O + trans-2,3-Epoxysuccinate <=> meso-Tartrate (rxn01849; conditional)
NAD + meso-Tartrate <=> NADH + H+ + Oxaloglycolate (rxn01847; conditional)
  requires: (Tartrate decarboxylase (EC 4.1.1.73) AND D-malic enzyme (EC 1.1.1.83)) OR tartrate dehydrogenase (EC 1.1.1.93)
NAD + CO2 + Glycerate <=> NADH + 2 H+ + Oxaloglycolate (rxn01283; conditional)
  requires: oxaloglycolate reductase (decarboxylating) (EC 1.1.1.92)
(R)-3-Hydroxybutanoyl-CoA <=> H2O + Crotonyl-CoA (rxn02168; conditional)
  requires: 3-hydroxybutyryl-CoA dehydratase (EC 4.2.1.55)
O2 + D-Ribulose 1,5-bisphosphate <=> 2 H+ + 3-Phosphoglycerate + 2-Phosphoglycolate (rxn02251; conditional)
H2O + 2-Phosphoglycolate => Phosphate + Glycolate (rxn00980; conditional)
  requires: Phosphoglycolate phosphatase (EC 3.1.3.18)
NAD + Tartrate <=> NADH + H+ + Oxaloglycolate (rxn04143; conditional)
  requires: (Tartrate decarboxylase (EC 4.1.1.73) AND D-malic enzyme (EC 1.1.1.83)) OR tartrate dehydrogenase (EC 1.1.1.93)
NADP + CO2 + Glycerate <=> NADPH + 2 H+ + Oxaloglycolate (rxn01284; conditional)
  requires: oxaloglycolate reductase (decarboxylating) (EC 1.1.1.92)
H2O + N-Formyl-L-methionylaminoacyl-tRNA <=> Formate + L-Methionylaminoacyl-tRNA (rxn06631; conditional)
Formate + 2 Ferricytochrome b1 <=> CO2 + H+ + 2 Ferrocytochrome b1 (rxn11978; conditional)
H+ + Oxalate <=> CO2 + Formate (rxn00373; conditional)
H+ + Dihydroxyfumarate <=> CO2 + Tartronate semialdehyde (rxn02242; conditional)
Dihydroxyfumarate <=> Oxaloglycolate (rxn02243; gapfilling)
2 L-Glutamate + 2 Oxidizedferredoxin <=> 2-Oxoglutarate + L-Glutamine + 2 H+ + 2 Reducedferredoxin (rxn12822; conditional)
  requires: Ferredoxin-dependent glutamate synthase (EC 1.4.7.1)

These steps belong to the pathway Glyoxylate and dicarboxylate metabolism.